Regulon: SO3494 regulon
Species: Shewanella sp ANA-3
Database: RegPrecise 3
Biological process: Multidrug resistance
Regulator family: TetR
Regulator locus tag: Shewana3_1076
Regulog: SO3494 - Shewanellaceae
Regulator type: Transcription factor
Regulation mode: repressor
Size: 3 genes in 2 operons
Method: comparative genomics reconstruction; positions are relative to the first gene's start codon

Regulated operons:
- SO3494. Sites: TAAATACCGACTGGTAAAAA at -285 (score 6); TTTGTACCGATGAGTATTTA at -213 (score 5.2). Genes: SO3494 (Shewana3_1076): Transcriptional regulator, TetR family.
- mexE-mexF. Sites: TAAATACTCATCGGTACAAA at -166 (score 5.2); TTTTTACCAGTCGGTATTTA at -94 (score 6). Genes: mexE (Shewana3_1077): RND multidrug efflux membrane fusion protein MexE; mexF (Shewana3_1078): Acriflavin resistance protein.
